compound 15z [PMID: 38029358]
Type: synthetic organic

Targets:
1. NLRP3 [NLRP3] (inhibitor, inhibition; pIC50 6.9; human; PMID 38029358)
2. NLRP3 [NLRP3] (inhibitor, inhibition; pKd 7.0; human; PMID 38029358)